EC 1.1.3.47: 5-(hydroxymethyl)furfural oxidase

Class: Oxidoreductases (EC 1.-.-.-) > Acting on the CH-OH group of donors (EC 1.1.-.-) > With oxygen as acceptor (EC 1.1.3.-)
Reaction catalysed:
- 5-hydroxymethylfurfural + 3 O2 + 2 H2O = 2,5-dicarboxyfuran + 3 H2O2 + 2 H(+)
Rhea reactions: 5-hydroxymethylfurfural + 3 O2 + 2 H2O = 2,5-dicarboxyfuran + 3 H2O2 + 2 H(+) (RHEA:32683)
Comments:
- The enzyme, characterized from the bacterium Methylovorus sp. strain MP688, is involved in the degradation and detoxification of 5-(hydroxymethyl)furfural.
- The enzyme acts only on alcohol groups and requires the spontaneous hydration of aldehyde groups for their oxidation.
- The enzyme has a broad substrate range that overlaps with EC 1.1.3.7.
Cofactors recorded on its proteins: FAD (1)

Swiss-Prot proteins (1 in 1 organisms):
- Methylovorus sp. (strain MP688): MPQ_0130 (E4QP00)
